Pathway of intracellular signaling through IL-6 receptors
The immunobiology of humanized Anti-IL6 receptor antibody: From basic research to breakthrough medicine. Yoshiyuki Ohsugi. J Transl Autoimmun. 2020;3:100030. PMC7388389, Fig. 4

Pathway of intracellular signaling through IL-6 receptors. IL-6 binds to membrane-bound IL-6R and then associates with a secondary receptor known as gp130. When two of the resulting complexes combine to form a hexamer, the two gp130 molecules form a homodimer in the cytoplasmic region, the signal transmission system is activated, and the IL-6 signal is transmitted to the nucleus. Alternatively, soluble IL-6 receptor present in body fluids forms a complex with IL-6, and when that complex associates with gp130 on the cell surface, the IL-6 signal is transmitted into the cell.

Possible Homo sapiens genes, matched automatically to the figure's text: IL6, IL6R
